Naphazoline
Rattus norvegicus, Comparative Toxicogenomics Database, MeSH D009278

Interactions in context:
- ADRA1A protein affects the susceptibility to Naphazoline (PMID 10381812)
- ADRA1D protein affects the susceptibility to Naphazoline (PMID 10381812)
